Regulator: ARAP3
Type: protein
Organism: Homo sapiens
Identifier: Q8WWN8
Protein name: Arf-GAP with Rho-GAP domain, ANK repeat and PH domain-containing protein 3

Targets:
1. ARAP3 down-regulates the activity of CDC42 as a GTPase-activating protein. PMID 32203420
2. ARAP3 down-regulates the activity of RAC1 as a GTPase-activating protein. PMID 32203420